QDPR
Organism: Homo sapiens
Protein name: Dihydropteridine reductase

Receptors in cell-cell communication lists:
1. DYSF (Dysferlin): listed by CellTalkDB, EMBRACE (via LIANA), LIANA consensus, LRdb, OmniPath ligrecextra, Ramilowski 2015, iTALK; putative; PMID 32196115